Organism: Drosophila melanogaster
Source: DroID transcription factor to gene interactions

Targets from REDfly-18-JAN-11 (1):
zen

Transcription factor: zld (zelda)
